Pathway figure: Illustrative examples of extra-ribosomal tumour-promoting roles of RPs within mammalian cells
Paper: Extra-Ribosomal Roles for Ribosomal Proteins and Their Relevance to Tumour Suppression, Carcinogenesis and Cancer Progression. Sreepriya Pk, et al. Cancers (Basel). 2025 Sep;17(17). PMC12427379, F2
Text mining of the figure suggests these Homo sapiens genes: CBS, SP1, CDK1, MICU1, CDC25C, PLK1, MDM2, E2F1, NTRK1

Caption: Illustrative examples of extra-ribosomal tumour-promoting roles of RPs within mammalian cells. Malignant cells are characterized by specific patterns of RP expression compared to normal cells [83]. Furthermore, mutations in RP genes have been identified in a variety of cancers [99]. Mutated forms of L11 (Mut. L11) within cancer cells have an impaired ability to bind MDM2, blocking L11’s inhibition of MDM2 E3 ubiquitin ligase activity [125]. This promotes the degradation of the tumour suppressor p53 by the 26S proteasome [111], promoting cell survival and proliferation. Phosphorylation of S3 by Akt promotes its endonuclease activity in the nucleus and also perturbs its pro-apoptotic interactions with E2F1, thereby promoting cell survival [148]. Furthermore, the expression of S3 in melanoma cancer cells has been found to stabilize levels of MICU1 within mitochondria in order to gatekeep Ca2+ entry and prevent apoptosis [154]. Hyperphosphorylation of S6 caused by downstream pathways of Akt2 has been associated with elevated levels of cyclins (D1 and E) and CDKs (2 and 4), promoting cell proliferation [171]. Additionally, S6 hyperphosphorylation has also been shown to enhance the migration of cells through increases in migratory-related proteins such as N-cadherin, vimentin, and MMP-2 [171]. Transcriptional activation of L23 by c-Myc leads to an inhibition of Miz-1, which normally activates the transcription of the cell cycle inhibitors p15 Ink4b and p21 Cip1 [199]. The suppression of p15Ink4b and p21Cip1 may then confer resistance to apoptosis [199]. Expression of L27 has been found to activate PLK1-mediated phosphorylation of CDC25C, resulting in cyclin B1/CDK1 activation and nuclear entry followed by cellular proliferation [183,225]. Chromosomal instability in cancer cells can result in a translocation event where the ribosomal protein L7a gene (RPL7A) fuses with the gene for neurotrophic tyrosine kinase receptor 1 (NTRK1) to create a 44 kDa constitutively active protein that promotes uncontrolled cell proliferation, cell survival, and tumour formation [188]. Estrogen can act as a tumour promoter, increasing the proliferation and invasion of trk-2h transformed cells [191,193]. In contrast, treatment of p53-mutated cancer cells with certain chemotherapy agents can block tumour promotion through the activity of RPs. For example, 5-FU promotes nucleolar stress in p53-deficient tumour cells, resulting in the release of RPL3 from the ribosome, where it interacts with the transcription factor Sp1 in the nucleus, increasing its activity. The elevated Sp1 activity increases the expression of IκB, which inhibits NF-kB-dependent survival pathways and promotes mitochondrial apoptosis [207]. The formation of the L3/Sp1 complex also reduces expression and activity of cystathionine-κ synthase (CSB), an enzyme that would otherwise promote H2S production, cancer cell bioenergetics, and survival [205]. This results in mitochondrial apoptosis and underscores the utility of 5-FU in the treatment of some p53-mutated cancers
